diallyl sulfone
Mus musculus, Comparative Toxicogenomics Database, MeSH C068327

Diallyl sulfone results in decreased activity of protein:
- Cyp2e1 (PMID 17341656)

Interactions in context:
- diallyl sulfone inhibits the reaction [CYP2E1 protein affects the oxidation of vinyl carbamate] (PMID 17341656)
- [diallyl sulfone results in decreased activity of CYP2E1 protein] which affects the susceptibility to vinyl carbamate (PMID 20205516)
- diallyl sulfone inhibits the reaction [vinyl carbamate results in increased mutagenesis of KRAS gene] (PMID 20205516)
